MNXR149598: R06504

Reaction: Megalomicin C1 (MNXM1103891) = Megalomicin A (MNXM738838)
Not balanced or not checked.
Compounds:
- Megalomicin C1 (MNXM1103891; chebi:29626), C48H84N2O17, charge 0, SMILES CC[C@H]1OC(=O)[C@H](C)[C@@H](O[C@H]2C[C@@](C)(OC(C)=O)[C@@H](OC(C)=O)[C@H](C)O2)[C@H](C)[C@@H](O[C@@H]2O[C@H](C)C[C@H](N(C)C)[C@H]2O)[C@](C)(O[C@H]2C[C@@H](N(C)C)[C@@H](O)[C@H](C)O2)C[C@@H](C)C(=O)[C@H](C)[C@@H](O)[C@]1(C)O
- Megalomicin A (MNXM738838; chebi:29624), C44H80N2O15, charge 0, SMILES CC[C@H]1OC(=O)[C@H](C)[C@@H](O[C@H]2C[C@@](C)(O)[C@@H](O)[C@H](C)O2)[C@H](C)[C@@H](O[C@@H]2O[C@H](C)C[C@H](N(C)C)[C@H]2O)[C@](C)(O[C@H]2C[C@@H](N(C)C)[C@@H](O)[C@H](C)O2)C[C@@H](C)C(=O)[C@H](C)[C@@H](O)[C@]1(C)O

The same reaction in each source database:
- KEGG R06504: Megalomicin A <=> Megalomicin C1
- ModelSEED rxn04365 (R06504): Megalomicin A = Megalomicin C1
